Compound: (R)-2-Methylpyrrolidine
KEGG compound C20809

Properties
- Formula: C5H11N
- Exact mass: 85.0891
- Mol weight: 85.15

Reactions
- (R)-2-Methylpyrrolidine + NADP+ <=> 2-Methyl-1-pyrroline + NADPH + H+ (R10730, EC 1.5.1.48)

Cross-references
- PubChem: 254741276
